EFNB2 (ephrin B2)
Homo sapiens, PhosphoSitePlus regulatory sites

Protein type: Ligand, receptor tyrosine kinase; Membrane protein, integral
UniProt: P52799

Modified sites with a known effect (3):
- Y304 phosphorylation: DSVFCPHyEKVSGDY | function: molecular association, regulation; protein conformation | protein binding: NCK2 (induced) | note: Y304 phosphopeptide can also bind (simultaneously) to PDZ domain of RGS3;  not phosphorylation-dependent | PMID 15096211
- Y311 phosphorylation: YEKVSGDyGHPVYIV | function: protein stabilization; protein conformation | PMID 12606549
- Y316 phosphorylation: GDYGHPVyIVQEMPP | function: protein stabilization; protein conformation | PMID 12606549
